Reaction catalysed:
- (2E,6E)-farnesyl diphosphate = (2S,3R,6S,9S)-(-)-protoillud-7-ene + diphosphate
Rhea reactions: (2E,6E)-farnesyl diphosphate = (2S,3R,6S,9S)-(-)-protoillud-7-ene + diphosphate (RHEA:53628)

Swiss-Prot proteins (6 in 6 organisms):
- Acytostelium subglobosum (Slime mold): TPS1 (A0A385AJM2)
- Cavenderia fasciculata (Slime mold) (Dictyostelium fasciculatum): TPS1 (F4Q7D4)
- Dictyostelium discoideum (Social amoeba): TPS6 (Q54P86)
- Dictyostelium purpureum (Slime mold): TPS1 (F0ZLU4)
- Heterostelium pallidum (Cellular slime mold) (Polysphondylium pallidum): TPS18 (A0A385AJM4)
- Tieghemostelium lacteum (Slime mold) (Dictyostelium lacteum): TPS1 (A0A151ZEA6)

This is EC 4.2.3.160, (2S,3R,6S,9S)-(-)-protoillud-7-ene synthase.
Class: Lyases (EC 4.-.-.-) > Carbon-oxygen lyases (EC 4.2.-.-) > Acting on phosphates (EC 4.2.3.-)
Comments:
- The enzyme has been described from the slime-mold Dictyostelium discoideum.
- It is specific for (2E,6E)-farnesyl diphosphate.
- While the major product is the sequiterpene (2S,3R,6S,9S)-(-)-protoillud-7-ene, traces of pentalenene are also formed.
